Reaction: 2-[(2R,5Z)-2-carboxy-4-methylthiazol-5(2H)-ylidene]ethyl phosphate (MNXM1368923) + C15810 (MNXM167355) + 2 H2O (WATER) = C15814 (MNXM164618) + 2-iminoacetate (MNXM1984) + 1-deoxy-D-xylulose 5-phosphate (MNXM622)
Not balanced or not checked.

The same reaction in each source database:
- ModelSEED: 1-deoxy-D-xylulose5-phosphate + Iminoglycine + C15814 = 2 H2O + C15810 + 2-[(2R,5Z)-2-Carboxy-4-methylthiazol-5(2H)-ylidene]ethyl phosphate

Names: 1-deoxy-D-xylulose 5-phosphate:thiol sulfurtransferase

Source identifiers: ModelSEED rxn40102
MetaNetX MNXR183328
